Automatic matches of the figure's words to Homo sapiens gene names (unchecked): CD36, PLCG1, FYN, PKD1, LPA

Caption: Dynamic angiogenic signaling balance and angiogenic switch. VEGF, as an important angiogenic cytokine, is critical for proangiogenesis, and proarteriogenesis via activating VEGF receptor 2. VEGF signaling via VEGF receptor 2 can activate PKD-1 pathway via PLCγ1 to stimulate MAPK/Erk1/2 and PI3K/Akt activation. However, oncogenes, such as ras and myc or tumor suppressor gene p53 down-regulate or up-regulate TSP-1 expression, and affect TSP-1 interaction with the CD36 receptor, altering the activities of Fyn, p38/JNK, and PI3K/Akt kinases. This interaction may produce disturbances in the dynamic signaling balance between angiogenesis stimulators and inhibitors. The dominant signaling will determine the angiogenic switch. LPA also activates PKD-1 signaling to suppress CD36 transcription to tip the signaling balance to VEGF-mediated proangiogenic and proarteriogenic responses. Inhibition of CD36 expression and its anti-angiogenic signaling can prime VEGF signaling for turning on the proangiogenic and proarteriogenic switch for angiogenesis and arteriogenesis.
Paper: Protein Kinase D1 Signaling in Angiogenic Gene Expression and VEGF-Mediated Angiogenesis. Bin Ren. Front Cell Dev Biol. 2016;4:37. PMC4854877, F2
Pathway figure: Dynamic angiogenic signaling balance and angiogenic switch
